Organism: Homo sapiens

Regulation collected from pathway and interaction resources:
1. CDK8 (Cyclin-dependent kinase 8) acts on [this gene product] [HINT, PhosphoPoint, SPIKE; PMID 15175163, 26496610, 29568061, 32707033, 33961781, 35271311, 17145710]
2. AR (Androgen receptor) regulates transcription of [this gene product] [HTRIdb; PMID 20610535]
3. NR1I2 (Nuclear receptor subfamily 1 group I member 2) induces transcription of [this gene product] [HTRI, HTRIdb, DoRothEA confidence D; PMID 19129222]
4. Binding partners, no direction known: CCNC [HINT, SPIKE; PMID 15175163, 33961781, 35271311, 17145710]; CDK19 [HINT, SPIKE; PMID 15175163, 32707033, 33961781, 17145710]; MED1 [HINT, SPIKE; PMID 14638676, 15175163, 15989967, 33961781, 35271311, 17145710]; MED10 [HINT, SPIKE; PMID 14576168, 14638676, 15175163, 24882805, 33961781, 35271311, 17145710]; MED11 [HINT, SPIKE; PMID 14576168, 14638676, 15175163, 33961781, 35271311, 17145710]; MED12 [HINT, SPIKE; PMID 15175163, 15989967, 26496610, 33961781, 35271311, 17145710]; MED13 [HINT, SPIKE; PMID 15175163, 15989967, 33961781, 35271311, 17145710]; MED13L [HINT, SPIKE; PMID 15175163, 33961781, 35271311, 17145710]; MED14 [HINT, HPRD, SPIKE; PMID 15175163, 33707221, 33958484, 33961781, 35271311, 36201575, 14576168, 17145710]; MED15 [HINT, SPIKE; PMID 15175163, 33707221, 33958484, 33961781, 35271311, 36201575, 17145710]; MED16 [HINT, SPIKE; PMID 15175163, 33707221, 33958484, 33961781, 35271311, 36201575, 17145710]; MED17 [HINT, SPIKE; PMID 14576168, 14638676, 15175163, 15989967, 33961781, 35271311, 17145710]; MED18 [HINT, IntAct, SPIKE; PMID 14576168, 14638676, 15175163, 24882805, 33961781, 35271311, 17145710]; MED19 [HINT, IntAct, SPIKE; PMID 14576168, 14638676, 15175163, 21729782, 24882805, 33961781, 35271311, 17145710]; MED20 [HINT, HPRD, IntAct, SPIKE; PMID 14576168, 15175163, 15989967, 25281560, 33961781, 35271311, 17145710]; MED21 [HINT, SPIKE; PMID 15175163, 15989967, 33961781, 35271311, 17145710]; MED22 [HINT, IntAct, SPIKE; PMID 14638676, 15175163, 24882805, 33961781, 35271311, 17145710]; MED23 [HINT, SPIKE; PMID 15175163, 33961781, 35271311, 17145710]; MED24 [HINT, SPIKE; PMID 15175163, 33961781, 35271311, 17145710]; MED25 [HINT, SPIKE; PMID 15175163, 33961781, 35271311, 17145710]; MED26 [HINT, SPIKE; PMID 15175163, 21729782, 33961781, 35271311, 17145710]; MED27 [HINT, SPIKE; PMID 15175163, 33707221, 33958484, 33961781, 35271311, 36201575, 17145710]; MED28 [HINT, IntAct; PMID 15175163, 24882805, 33707221, 33958484, 33961781, 35271311, 36201575]; MED30 [HINT, SPIKE; PMID 15175163, 33707221, 33958484, 33961781, 35271311, 36201575, 17145710]; MED31 [HINT, SPIKE; PMID 14576168, 15175163, 33961781, 35271311, 17145710]; MED4 [HINT, SPIKE; PMID 14638676, 15175163, 25281560, 33961781, 35271311, 17145710]; MED6 [HINT, IntAct, SPIKE; PMID 14576168, 15175163, 24882805, 33961781, 35271311, 17145710]; MED7 [HINT, SPIKE; PMID 15175163, 33961781, 35271311, 17145710]; MED8 [HINT, SPIKE; PMID 14576168, 14638676, 15175163, 33961781, 35271311, 17145710]; MED9 [HINT, HPRD, SPIKE; PMID 14638676, 15175163, 33961781, 35271311, 17145710]
5. Binding partners, no direction known: POLR2A [HINT, SPIKE; PMID 15175163, 35271311, 17145710]; POLR2B [HINT, SPIKE; PMID 15175163, 35271311, 17145710]; POLR2C [HINT, SPIKE; PMID 15175163, 35271311, 17145710]; POLR2D [HINT, SPIKE; PMID 15175163, 35271311, 17145710]; POLR2E [HINT, SPIKE; PMID 15175163, 35271311, 17145710]; POLR2G [HINT, SPIKE; PMID 15175163, 26496610, 17145710]; POLR2J [HINT, SPIKE; PMID 15175163, 33961781, 17145710]; USP47 [HPRD, SPIKE; PMID 14576168]; ZBTB9 [HINT, SPIKE; PMID 15175163, 33961781, 17145710]

Intercellular roles and location: intracellular

Target: MED29
Identifier: Q9NX70
Protein name: Mediator of RNA polymerase II transcription subunit 29